Ankrah2021 - Genome scale metabolic model of Drosophila gut microbe Acetobacter fabarum (BioModels MODEL2002040002): Fatty Acid Biosynthesis Initiation
Organism: Acetobacter fabarum
4 reactions and 9 genes.

1. Acetyl-CoA carboxylase (ACCOAC), EC 6.4.1.2
   Acetyl-CoA + ATP + Bicarbonate -> ADP + H+ + Malonyl-CoA + Phosphate  (cytoplasm)
   Genes: HK20_10415 and HK20_08060 and HK20_02515 and HK20_02520

2. Malonyl-CoA-ACP transacylase (MCOATA), EC 2.3.1.39
   acyl carrier protein + Malonyl-CoA <-> CoA + Malonyl-[acyl-carrier protein]  (cytoplasm)
   Genes: HK20_04920 or HK20_06735 or HK20_01375

3. Beta-ketoacyl-ACP synthase (KAS14), EC 2.3.1.41
   Acetyl-ACP + H+ + Malonyl-[acyl-carrier protein] -> acyl carrier protein + Acetoacetyl-ACP + CO2  (cytoplasm)
   Genes: HK20_11550 and HK20_01360

4. Acetyl-CoA ACP transacylase (ACOATA), EC 2.3.1.38
   acyl carrier protein + Acetyl-CoA <-> Acetyl-ACP + CoA  (cytoplasm)
   Genes: HK20_11550 and HK20_01360

Genes: HK20_10415, HK20_08060, HK20_02515, HK20_02520, HK20_04920, HK20_06735, HK20_01375, HK20_11550, HK20_01360